Apoe (MGI:MGI:88057)
GO-CAM causal activity model. Organism: Mus musculus.

Annotated activities:
- Apoe has cholesterol transfer activity [PMID 15269218]
- Apoe has lipoprotein particle binding [PMID 11553788]
- Apoe acts causally upstream of or within regulation of gene expression (occurs in peritoneal macrophage; input Msr1) [PMID 17720994]
- Apoe acts causally upstream of or within lipoprotein metabolic process (occurs in plasma) [PMID 9788969]
- Apoe acts causally upstream of or within regulation of gene expression (occurs in peritoneal macrophage; input Cd36) [PMID 17720994]
- Apoe acts causally upstream of or within cholesterol metabolic process [PMID 1423598]
- Apoe acts causally upstream of or within lipid metabolic process [PMID 11120757]
- Apoe acts causally upstream of or within not axon regeneration [PMID 7798939]
- Apoe acts causally upstream of or within vasodilation [PMID 9826706]
- Apoe acts causally upstream of or within regulation of gene expression (occurs in peritoneal macrophage; input Apobr) [PMID 17720994]
- Apoe acts causally upstream of or within response to dietary excess [PMID 17720994]
- Apoe acts causally upstream of or within lipid homeostasis [PMID 17720994]
- Apoe acts causally upstream of or within lipoprotein catabolic process (occurs in peritoneal macrophage) [PMID 17720994]
- Apoe acts causally upstream of or within maintenance of location in cell (occurs in peritoneal macrophage) [PMID 17720994]
- Apoe acts causally upstream of or within cholesterol efflux [PMID 11551841]
- Apoe acts causally upstream of or within regulation of gene expression (occurs in peritoneal macrophage; input Scarb1) [PMID 17720994]
- Apoe acts causally upstream of or within intracellular calcium ion homeostasis [PMID 8185566]
- Apoe acts causally upstream of or within circulatory system development (results in development of aorta) [PMID 19816508]
- Apoe acts causally upstream of or within lipoprotein biosynthetic process [PMID 14595002]
- Apoe acts causally upstream of or within not intracellular protein localization [PMID 9325076]
- Apoe acts causally upstream of or within negative regulation of triglyceride metabolic process [PMID 9240444]
- Apoe acts causally upstream of or within artery morphogenesis [PMID 16230502]
- Apoe acts causally upstream of or within response to oxidative stress [PMID 8773783]
- Apoe acts causally upstream of or within cholesterol homeostasis [PMID 1423598]
- Apoe acts causally upstream of or within cholesterol catabolic process [PMID 9826706]
- Apoe has protein binding; input Rabl2; occurs in testis [PMID 23055941]
Other statements:
- Apoe (located in extracellular region) [PMID 15269218]